Pathway figure: Combined nano-therapy strategy of MSN containing DOX and AgNPs in cancerous cell
Paper: Nanoparticle-Mediated Combination Therapy: Two-in-One Approach for Cancer. Sangiliyandi Gurunathan, et al. Int J Mol Sci. 2018 Oct;19(10):3264. PMC6214025, Figure 9
Automatic matches of the figure's words to Homo sapiens gene names (unchecked): NPS, MSN, XDH, NOS3, TOP2A, MSH2, MLH1, ERCC2, TP53

Caption: Combined nano-therapy strategy of MSN containing DOX and AgNPs in cancerous cell. MSNs are loaded with DOX then coated with AgNPs. The obtained DOX/AgNPs/MSN is internalized into cancerous cell via endocytosis and then released to cytosol by endosomal pH through endosomal/lysosomal escape. Released AgNPs resulted in mitochondrial dysfunction by inducing ROS production in mitochondria. DOX released accelerate ROS production, followed by induce oxidative stress in cytosol via DOX semiquinone. DOX also is intercalated into DNA that results in DNA damaging by poisoning of topoisomerase II. Both of AgNPs and DOX finally induce cancer cell death through oxidative stress by increasing ROS and DNA damaging in nucleus. Black colored indicates direction of pathway and red color indicates blocking function.
